Olfr1228 (MGI:MGI:3031062)
Organism: Mus musculus
Type: Gene Ontology causal activity model

Annotated activities:
- Or4c122 acts causally upstream of or within G protein-coupled receptor signaling pathway [PMID 14611657]
- Or4c122 acts causally upstream of or within sensory perception of smell [PMID 14611657]
- Or4c122 has olfactory receptor activity [PMID 14611657]
Other statements:
- Or4c122 (located in membrane) [PMID 14611657]